MNXR159204: Lipid IVa core transport via vector periplasm to extracellular

Reaction: 2 3 2'3' Tetrakis beta hydroxymyristoyl D glucosaminyl 1 6 beta D glucosamine 1 4' bisphosphate (MNXM1093291) [side 1] + Periplasmic lipid A binding protein (MNXM148424) [side 2] = 2 3 2'3' Tetrakis beta hydroxymyristoyl D glucosaminyl 1 6 beta D glucosamine 1 4' bisphosphate (MNXM1093292) [side 2]
Not balanced or not checked. Transport between compartments.

The same reaction in each source database:
- BiGG LIPIDACOt2ex (Lipid IVa core transport via vector periplasm to extracellular): Periplasmic lipid A binding protein [periplasm] + 2 3 2'3' Tetrakis beta hydroxymyristoyl  D glucosaminyl 1 6 beta D glucosamine 1 4' bisphosphate C68H126N2O23P2 [extracellular] = 2 3 2'3' Tetrakis beta hydroxymyristoyl  D glucosaminyl 1 6 beta D glucosamine 1 4' bisphosphate C68H126N2O23P2 [periplasm]
